Curated chemical-gene interactions, Comparative Toxicogenomics Database
Organism: organism not stated

The compound results in decreased activity of protein:
- HTR1B (PMID 9085055)

Interactions in context:
- the compound binds to and results in decreased activity of 5-HT1B protein (PMID 19211971)
- the compound binds to and results in decreased activity of HTR1B protein (PMID 10780831, 11396515, 17499925)
- the compound binds to and results in decreased activity of HTR1D protein (PMID 10780831, 17499925, 9109356)

Compound: GR 127935 (MeSH C090701)
